enabled by GDH2 Scer
Organism: Saccharomyces cerevisiae S288C
Type: Gene Ontology causal activity model
Gene products: GDH2

Activities:
1. L-glutamate dehydrogenase (NAD+) activity, enabled by GDH2 [PMID 6343120]
   occurs in: cytosol [PMID 6343120]
   part of: L-glutamate catabolic process [PMID 6343120]